MNXR181154: alcohol dehydrogenase [NAD(P)+]

Reaction: (1R,2S,4S)-neoisodihydrocarveol + NADP(+) = decanal + NADPH
Not balanced or not checked.
Compounds:
- (1R,2S,4S)-neoisodihydrocarveol (MNXM4904; chebi:153), C10H18O, charge 0, SMILES C=C(C)[C@H]1CC[C@@H](C)[C@@H](O)C1
- NADP(+) (MNXM5; chebi:58349), C21H25N7O17P3, charge -3, SMILES NC(=O)C1=CC=C[N+]([C@@H]2O[C@H](COP(=O)([O-])OP(=O)([O-])OC[C@H]3O[C@@H](N4C=NC5=C4N=CN=C5N)[C@H](OP(=O)([O-])[O-])[C@@H]3O)[C@@H](O)[C@H]2O)=C1
- decanal (MNXM7260; chebi:31457), C10H20O, charge 0, SMILES CCCCCCCCCC=O
- NADPH (MNXM738702; chebi:57783), C21H26N7O17P3, charge -4, SMILES NC(=O)C1=CN([C@@H]2O[C@H](COP(=O)([O-])OP(=O)([O-])OC[C@H]3O[C@@H](N4C=NC5=C4N=CN=C5N)[C@H](OP(=O)([O-])[O-])[C@@H]3O)[C@@H](O)[C@H]2O)C=CC1
EC numbers: 1.1.1.71 (alcohol dehydrogenase [NAD(P)(+)])

The same reaction in each source database:
- ModelSEED rxn35818 (alcohol dehydrogenase [NAD(P)+]; ALCOHOL-DEHYDROGENASE-NADP+-RXN.c.metaexp.CPD-10033_CPD-8490_NADP_NADPH; alcohol dehydrogenase [NAD(P)]; alcohol:NAD(P)+ oxidoreductase; aldehyde reductase (NADPH/NADH); retinal reductase): NADP + 3 H+ + (1R,2S,4S)- Neoiso-dihydrocarveol = NADPH + Decanal
